# Drisapersen (USAN)
KEGG drug D10114

## Properties
- Formula: C211H275N76O119P19S19
- Exact mass: 6972.7512
- Mol weight: 6977.66
- Type: Antisense oligonucleotide
- Sequence: ucaaggaaga uggcauuucu

## Efficacy
- Translation inhibitor

## Targets
- DMD (pre-mRNA exon51)

## Classification
- Anatomical Therapeutic Chemical (ATC) classification > M MUSCULO-SKELETAL SYSTEM > M09 OTHER DRUGS FOR DISORDERS OF THE MUSCULO-SKELETAL SYSTEM > M09A OTHER DRUGS FOR DISORDERS OF THE MUSCULO-SKELETAL SYSTEM > M09AX Other drugs for disorders of the musculo-skeletal system > M09AX04 Drisapersen
- Target-based classification of drugs > Not elsewhere classified > Cellular process > Cytoskeleton > DMD

## Comment
- Treatment of Duchenne muscular dystrophy
- ATC code: M09AX04
- Chemical structure group: DG01887

## Cross-references
- CAS: 1251830-50-8
- PubChem: 135626832
